Iterative design of DBTL (design–build–test–learn) cycle for the identification of flavonoids as inhibitors of SARS‐CoV‐2 Mpro
Repositioning microbial biotechnology against COVID‐19: the case of microbial production of flavonoids. Tobias Goris, et al. Microb Biotechnol. 2020 Oct 13 ;14(1):94-110. PMC7675739, F2

Iterative design of DBTL (design–build–test–learn) cycle for the identification of flavonoids as inhibitors of SARS‐CoV‐2 Mpro. Design step includes the selection of target compounds based on previous works, the in silico design of production pathways, optimal pathway segregation, identification of enzymes and the selection of microbial hosts to express the minimal metabolic modules (precursors, assembly and functionalization). Build stage is based on combinatorial DNA assembly methods to construct metabolic pathways that will be finally expressed in different components of a synthetic microbial consortium. Test stage includes production of the target compounds and the development of a synthetic protease inhibition biosensor to analyse biological activity using high‐throughput screening technologies. Learn stage processes the analytical data from the above steps and finds connections between compound structures, inhibition activities and metabolic fluxes to give recommendations to perform subsequent DBTL cycles.
